Reaction: a 3'-end 3'-phospho-ribonucleotide-RNA + GTP = a 3'-end 2',3'-cyclophospho-ribonucleotide-RNA + GMP + diphosphate
Not balanced or not checked.
Compounds:
- a 3'-end 3'-phospho-ribonucleotide-RNA (MNXM1090132; rheaG:10463)
- GTP (MNXM1103553; chebi:37565), C10H12N5O14P3, charge -4, SMILES NC1=NC2=C(N=CN2[C@@H]2O[C@H](COP(=O)([O-])OP(=O)([O-])OP(=O)([O-])[O-])[C@@H](O)[C@H]2O)C(=O)N1
- a 3'-end 2',3'-cyclophospho-ribonucleotide-RNA (MNXM1090133; rheaG:10464)
- GMP (MNXM1101285; chebi:58115), C10H12N5O8P, charge -2, SMILES NC1=NC2=C(N=CN2[C@@H]2O[C@H](COP(=O)([O-])[O-])[C@@H](O)[C@H]2O)C(=O)N1
- diphosphate (MNXM11; chebi:33019), HO7P2, charge -3, SMILES [H]OP(=O)([O-])OP(=O)([O-])[O-]

The same reaction in each source database:
- Rhea: a 3'-end 3'-phospho-ribonucleotide-RNA + GTP = a 3'-end 2',3'-cyclophospho-ribonucleotide-RNA + GMP + diphosphate

Names: RNA 3'-terminal-phosphate cyclase (GTP)
EC numbers: 6.5.1.5 (RNA 3'-terminal-phosphate cyclase (GTP))
Source identifiers: Rhea 13969
MetaNetX MNXR165640
